# 4-hydroxyphenylacetaldehyde:NAD+ oxidoreductase
KEGG reaction R02695

[Equation]
4-Hydroxyphenylacetaldehyde + NAD+ + H2O <=> 4-Hydroxyphenylacetate + NADH + H+

[Compounds]
  H2O (C00001, H2O)
  NAD+ (C00003, C21H28N7O14P2)
  NADH (C00004, C21H29N7O14P2)
  H+ (C00080, H)
  4-Hydroxyphenylacetate (C00642, C8H8O3)
  4-Hydroxyphenylacetaldehyde (C03765, C8H8O2)

[Substrate-product pairs]
  NAD+ / NADH (RC00001)
  4-Hydroxyphenylacetate / 4-Hydroxyphenylacetaldehyde (RC00080)

[Pathways]
  Tyrosine metabolism (map00350)
  Metabolic pathways (map01100)

[Enzymes]
  aryl-aldehyde dehydrogenase (EC 1.2.1.29)
  phenylacetaldehyde dehydrogenase (EC 1.2.1.39)
  aldehyde dehydrogenase [NAD(P)+] (EC 1.2.1.5)
  4-hydroxyphenylacetaldehyde dehydrogenase (EC 1.2.1.53)

[Orthologs]
  aldehyde dehydrogenase (NAD(P)+) (ALDH3, K00129): human ALDH3A1, ALDH1A3, ALDH3B1, ALDH3B2
  phenylacetaldehyde dehydrogenase (feaB, tynC, K00146): E. coli feaB

[Comment]
  see R02697 (NADPH)

[Cross-references]
  RHEA: 17276
